Compound: T-2 Toxin
KEGG compound C09738

## Properties
  Formula: C24H34O9
  Exact mass: 466.2203
  Mol weight: 466.52

## Classification
  Natural toxins > Fungal toxins > Mycotoxins > Trichothecenes

## Cross-references
  CAS: 21259-20-1
  PubChem: 11926
  KNApSAcK: C00003192
  NIKKAJI: J3.789C
